Pathway figure: High Osmolarity Glycerol Mitogen-Activated Protein Kinase regulates glucose catabolite repression in filamentous fungi
Paper: The High Osmolarity Glycerol Mitogen-Activated Protein Kinase regulates glucose catabolite repression in filamentous fungi. Leandro José de Assis, et al. PLoS Genet. 2020 Aug;16(8):e1008996. PMC7473523, F8

Caption: In the presence of xylan, transient complexes are formed including a large protein complex that was observed in Ste7-GFP pull-down assay. The large complex consists of the NikA, Ste7, SteC, SteD, MsgA, MpkB, SskA, SskB, FphA, MpkA, GskA, PbsA and SakA proteins, resulting in SakA phosphorylation and HOG (high osmolarity glycerol) pathway activation. Phosphorylated SakA is mainly nuclear. SakA phosphorylation may occur i) either through the phytochrome photoreceptor FphA which activates the SskA-SskB-PbsA signaling cascade and/or ii) through the histidine-specific protein kinase NikA which relays a signal to SteC-SteD, resulting in PbsA-mediated activation of SakA. In addition, this complex regulates and increases PKA activity which in turn controls cellular localization of the CreA repressor complex. In the presence of xylan, the CreA-repressor complex has low levels and it is mainly cytoplasmic with a small percentage also observed in the nucleus. CreA-repressor complex localization is therefore regulated by the HOG and PKA pathways as well as additional, unknown signals in CC-de-repressing conditions which cause its nuclear exclusion and degradation (a). Upon the addition of glucose, the MAPK dissociates into smaller protein complexes, likely resulting in SakA de-phosphorylation and HOG pathway inactivation. Complex dissociation may be caused by i) either Ste7 de-phosphorylation by the phosphatase MsgA and/or ii) phosphorylation of PbsA by the glycogen kinase synthase GskA, resulting in a weakening of PbsA-SakA interaction. Inactivation of PbsA and subsequent decrease in SakA phosphorylation results in decreased PKA activity and constitutes a signal for CreA repressor-complex translocation to the nucleus and repression of target genes such as those encoding xylanases (b). Protein names are indicated in each shape; xylan is represented by polymers in purple and red and glucose by blue hexagons; P in orange squares represent phosphorylation events; arrows show the direction of phosphorylation with solid arrows representing direct phosphorylation and dashed arrows representing indirect phosphorylation and/or regulation. Membrane lipid bilayer and cytoplasm are depicted in light brown and nuclei are shown in light blue.
